IFNG2 and toll-like receptor pathway
Two Distinct Interferon-γ in the Orange-Spotted Grouper (Epinephelus coioides): Molecular Cloning, Functional Characterization, and Regulation in Toll-Like Receptor Pathway by Induction of miR-146a. Wan Peng, et al. Front Endocrinol (Lausanne). 2018;9:41. PMC5834515, F10

A supposed schematic of regulation between IFNγ2 and toll-like receptor (TLR) pathway in Epinephelus coioides. TLRs recognized the components of bacterial, then triggered the inflammatory response mediated by NF-κB signal, which induced the expression of pro-inflammatory factors, including IFNγ2. In E. coioides, subsequently, the expression of miR-146a was activated by NF-κB (the data were not shown) and IFNγ2. Upregulation of miR-146a reduced the expression of TNF receptor-associated factor 6, which is a signal transduction component in the TLR signaling pathway. Then the NF-κB signal was regulated. Meanwhile, how does E. coioides IFNγ2 activate the transcription of miR-146a and whether IFNγ receptor is involved in this regulation still remain unclear in E. coioides.

Text mining of the figure suggests these Homo sapiens genes: TLR8, TLR1, TLR7, TLR5, TLR9, TLR3, TLR4, TLR6, TLR2, TLR10, IFNGR1, NFKB1, TRAF6
